Aldoifosfamide (cpd16370) in ModelSEED biochemistry

formula C7H15Cl2N2O3P, charge 0, mass 276.0; SMILES O=CCCOP(=O)(NCCCl)NCCCl; InChIKey IPTJZZUYNOWWHM-UHFFFAOYSA-N

KEGG C16556

Formed in:
- 4-Hydroxyifosfamide <=> Aldoifosfamide (rxn11816)
- Alcoifosfamide => 2 H+ + Aldoifosfamide (rxn11818)
Consumed in:
- Aldoifosfamide <=> H+ + Propenal + Isophosphamide mustard (rxn11817)
- Aldoifosfamide => Carboxyifosfamide (rxn11820)